# MAP2K2 mutation
KEGG variant 5605v1, Homo sapiens
Type: Gain of function
Gene: MAP2K2  dual specificity mitogen-activated protein kinase kinase 2 isoform 1

[Variations]
  mutations; OmimVar: 601263

[Networks]
  MAPK signaling (nt06526)

[Diseases]
  Cardiofaciocutaneous syndrome (H01745)

[References]
  Tartaglia M et al. The molecular genetics of RASopathies: An update on novel disease genes and new disorders. Am J Med Genet C Semin Med Genet 190:425-439 (2022) doi:10.1002/ajmg.c.32012
